Pathway: L-histidine biosynthesis
Organism: Cupriavidus necator (strain ATCC 17699 / DSM 428 / KCTC 22496 / NCIMB 10442 / H16 / Stanier 337) (Ralstonia eutropha)

Class: Amino-acid biosynthesis

Sub-pathway: L-histidine from 5-phospho-alpha-D-ribose 1-diphosphate
Step 1 of 9: ATP phosphoribosyltransferase, gene hisG (H16_A3417), UniProt Q0K686, EC 2.4.2.17
  1-(5-phospho-beta-D-ribosyl)-ATP + diphosphate = 5-phospho-alpha-D-ribose 1-diphosphate + ATP [RHEA:18473]
  Location: Cytoplasm
  Function: Catalyzes the condensation of ATP and 5-phosphoribose 1-diphosphate to form N'-(5'-phosphoribosyl)-ATP (PR-ATP). Has a crucial role in the pathway because the rate of histidine biosynthesis seems to be controlled primarily by regulation of HisG enzymatic activity.
  Evidence for the pathway: by sequence model
Step 1 of 9: ATP phosphoribosyltransferase regulatory subunit, gene hisZ (H16_A2355), UniProt Q0K971
  Location: Cytoplasm
  Function: Required for the first step of histidine biosynthesis. May allow the feedback regulation of ATP phosphoribosyltransferase activity by histidine.
  Evidence for the pathway: by sequence model
Step 2 of 9: Phosphoribosyl-ATP pyrophosphatase, gene hisE (H16_A3408), UniProt Q0K695, EC 3.6.1.31
  1-(5-phospho-beta-D-ribosyl)-ATP + H2O = 1-(5-phospho-beta-D-ribosyl)-5'-AMP + diphosphate + H(+) [RHEA:22828]
  Location: Cytoplasm
  Evidence for the pathway: by sequence model
Step 3 of 9: Phosphoribosyl-AMP cyclohydrolase, gene hisI (H16_A3409), UniProt Q0K694, EC 3.5.4.19
  1-(5-phospho-beta-D-ribosyl)-5'-AMP + H2O = 1-(5-phospho-beta-D-ribosyl)-5-[(5-phospho-beta-D-ribosylamino)methylideneamino]imidazole-4-carboxamide [RHEA:20049]
  Cofactors: Mg(2+), Zn(2+)
  Location: Cytoplasm
  Function: Catalyzes the hydrolysis of the adenine ring of phosphoribosyl-AMP.
  Evidence for the pathway: by sequence model
Step 4 of 9: 1-(5-phosphoribosyl)-5-[(5-phosphoribosylamino)methylideneamino] imidazole-4-carboxamide isomerase, gene hisA (H16_A3411), UniProt Q0K692, EC 5.3.1.16
  1-(5-phospho-beta-D-ribosyl)-5-[(5-phospho-beta-D-ribosylamino)methylideneamino]imidazole-4-carboxamide = 5-[(5-phospho-1-deoxy-D-ribulos-1-ylimino)methylamino]-1-(5-phospho-beta-D-ribosyl)imidazole-4-carboxamide [RHEA:15469]
  Location: Cytoplasm
  Evidence for the pathway: by sequence model
Step 5 of 9: Imidazole glycerol phosphate synthase subunit HisF, gene hisF (H16_A3410), UniProt Q0K693, EC 4.3.2.10
  5-[(5-phospho-1-deoxy-D-ribulos-1-ylimino)methylamino]-1-(5-phospho-beta-D-ribosyl)imidazole-4-carboxamide + L-glutamine = D-erythro-1-(imidazol-4-yl)glycerol 3-phosphate + 5-amino-1-(5-phospho-beta-D-ribosyl)imidazole-4-carboxamide + L-glutamate + H(+) [RHEA:24793]
  Location: Cytoplasm
  Function: IGPS catalyzes the conversion of PRFAR and glutamine to IGP, AICAR and glutamate. The HisF subunit catalyzes the cyclization activity that produces IGP and AICAR from PRFAR using the ammonia provided by the HisH subunit.
  Evidence for the pathway: by sequence model
Step 6 of 9: Imidazoleglycerol-phosphate dehydratase, gene hisB (H16_A3414), UniProt Q0K689, EC 4.2.1.19
  D-erythro-1-(imidazol-4-yl)glycerol 3-phosphate = 3-(imidazol-4-yl)-2-oxopropyl phosphate + H2O [RHEA:11040]
  Location: Cytoplasm
  Evidence for the pathway: by sequence model
